Keap1/Nrf2/ARE signaling pathway
Oxidative Stress and the Nuclear Factor Erythroid 2-Related Factor 2 (Nrf2) Pathway in Multiple Sclerosis: Focus on Certain Exogenous and Endogenous Nrf2 Activators and Therapeutic Plasma Exchange Modulation. Dimitar Tonev, et al. Int J Mol Sci. 2023 Dec;24(24). PMC10743556, F2

Keap1/Nrf2/ARE signaling pathway. Adapted from [52] and modified

Automatic matches of the figure's words to Homo sapiens gene names (unchecked): KEAP1, CAT, NQO1
